Msn (moesin)
Rattus norvegicus, PhosphoSitePlus regulatory sites

Protein type: Cytoskeletal; Motility/polarity/chemotaxis
UniProt: O35763

Modified sites with a known effect (1):
- T558 phosphorylation: LGRDKYKtLRQIRQG | domain ERM_C | function: activity, induced; molecular association, regulation; intracellular localization; phosphorylation | process: cell motility, induced; cytoskeletal reorganization; signaling pathway regulation | protein binding: CD44 (induced) | PMID 19028724; 33312163
